MNXR139767: hydroxylamine:ferricytochrome-c oxidoreductase

Reaction: nitrite (MNXM107) + 5 H(+) (MNXM1) + 4 Ferrocytochrome c (MNXM731957) = hydroxylamine (MNXM730229) + 4 Ferricytochrome c (MNXM731952) + H2O (WATER)
Mass and charge balanced.
Compounds:
- nitrite (MNXM107; chebi:16301), NO2, charge -1, SMILES O=N[O-]
- H(+) (MNXM1; mnx:PROTON), H, charge 1, SMILES [H+]
- Ferrocytochrome c (MNXM731957; keggC:C00126), C42H44FeN8O8S2*4, charge 0, SMILES [*]NC(=O)[C@H](CSC(C)C1=C(C)/C2=C/C3=C(C(C)SC[C@H](NC([*])=O)C(=O)N[*])C(C)=C4/C=C5\N=C(/C=C6C(/CCC(=O)O)=C(C)/C(=C/C1=N2)N/6[Fe]N43)C(CCC(=O)O)=C5C)NC([*])=O
- hydroxylamine (MNXM730229; chebi:15429), H3NO, charge 0, SMILES [H]ON([H])[H]
- Ferricytochrome c (MNXM731952; keggC:C00125), C42H44FeN8O8S2*4, charge 1, SMILES [*]NC(=O)[C@H](CSC(C)C1=C(C)/C2=C/C3=C(C(C)SC[C@H](NC([*])=O)C(=O)N[*])C(C)=C4/C=C5\N=C(/C=C6C(/CCC(=O)O)=C(C)/C(=C/C1=N2)N/6[Fe+]N43)C(CCC(=O)O)=C5C)NC([*])=O
- H2O (WATER; mnx:WATER), H2O, charge 0, SMILES [H]O[H]
EC numbers: 1.7.2.6 (hydroxylamine dehydrogenase)

The same reaction in each source database:
- KEGG R10164 (hydroxylamine:ferricytochrome-c oxidoreductase): Hydroxylamine + H2O + 4 Ferricytochrome c <=> Nitrite + 4 Ferrocytochrome c + 5 H+
